Pathway: CMP-3-deoxy-D-manno-octulosonate biosynthesis
Organism: Bdellovibrio bacteriovorus (strain ATCC 15356 / DSM 50701 / NCIMB 9529 / HD100)

Class: Nucleotide-sugar biosynthesis

Sub-pathway: CMP-3-deoxy-D-manno-octulosonate from 3-deoxy-D-manno-octulosonate and CTP
Step 1 of 1: 3-deoxy-manno-octulosonate cytidylyltransferase, gene kdsB (Bd0807), UniProt Q6MPP1, EC 2.7.7.38
  3-deoxy-alpha-D-manno-oct-2-ulosonate + CTP = CMP-3-deoxy-beta-D-manno-octulosonate + diphosphate [RHEA:23448]
  Location: Cytoplasm
  Evidence for the pathway: by sequence model
